Organism: Pseudomonas aeruginosa PAO1
Location: Cytoplasmic
General function: cellular amino acid metabolic process, glycine metabolic process, L-serine metabolic process, threonine metabolic process, metabolic process, glycine catabolic process, oxidation-reduction process
Specific function: 3-hydroxydecanoyl-[acyl-carrier-protein] dehydratase activity, pyridoxal phosphate binding, glycine dehydrogenase (decarboxylating) activity, catalytic activity

Gene Ontology
Function: 3-hydroxydecanoyl-[acyl-carrier-protein] dehydratase activity; pyridoxal phosphate binding; glycine dehydrogenase (decarboxylating) activity; catalytic activity
Process: cellular amino acid metabolic process; glycine metabolic process; L-serine metabolic process; threonine metabolic process; metabolic process; glycine catabolic process; oxidation-reduction process

Protein: glycine cleavage system protein P2 glycine decarboxylase (gcvP2, PA2445)